NAD+ + 3,4-Dihydroxy-phenyl-ethyleneglycol = NADH + 3,4-Dihydroxy-mandelaldehyde ( Tyrosine metabolism )
Source: INOH, through Pathway Commons. Organism: Homo sapiens.
Genes (8): ADH1A, ADH1B, ADH1C, ADH4, ADH5, ADH6, ADH7, ADHFE1
Small molecules (2): 3,4-dihydroxymandelaldehyde; 3,4-dihydroxyphenylethyleneglycol
These relations were computed from reaction records, so a cited paper may support only one of the underlying steps. Where INOH names a whole class, such as kinases, every member is listed, tested or not.

Binary relations derived from the pathway's reactions:
Each of 3,4-dihydroxyphenylethyleneglycol, 3,4-dihydroxymandelaldehyde is consumed under control of ADH1A, ADH1B, ADH1C, ADH4, ADH5, ADH6, ADH7, ADHFE1 [PMID 3466164].
3,4-dihydroxyphenylethyleneglycol is used to produce 3,4-dihydroxymandelaldehyde [PMID 3466164].
3,4-dihydroxymandelaldehyde is used to produce 3,4-dihydroxyphenylethyleneglycol [PMID 3466164].
Each of ADH1A, ADH1B, ADH1C, ADH4, ADH5, ADH6, ADH7, ADHFE1 controls production of 3,4-dihydroxymandelaldehyde, 3,4-dihydroxyphenylethyleneglycol [PMID 3466164].